Automatic matches of the figure's words to Homo sapiens gene names (unchecked): PDGFB, PDGFC, PDGFD, GRB2, STAT3, BAD, MMP2, BCL2L1, SMAD1, VEGFA, MYC

Caption: The families of PDGF/PDGFR and the downstream signalling pathways. PDGF-AA and PDGF-AB are secreted in active isoforms by cleaving their C-terminal retention motifs inside the cell. While PDGF-CC and PDGF-DD are inactive after secretion and then become active outside the cell, PDGFs interact with PDGFRs and form a complex signalling cascade through several pathways. Specifically, active PDGFR-α initiates PI3K/Akt/mTOR pathway, targeting at MYC, MMP2, BCL2L1 genes, which leads to increased proliferation and inhibition of apoptosis. Besides, it also activates the JAK/STAT signalling pathway, encoding MYC, VEGFA, MMP2, BCL2L1 genes, promoting proliferation and angiogenesis. Furthermore, PDGFR-α and PDGFR-β trigger the activation of the Ras-MAPK pathway by engaging Shc and Grb2, respectively. Shc and Grb2 activate the c-myc gene, stimulating proliferation, and differentiation. Activation of both PDGFR-α and PDGFR-β triggers the activation of PLC-γ/PKC pathway, accelerating cell growth via expressing the c-fos gene. Meanwhile, the interactions of PDGFR-β, Raf/ERK signalling pathways contribute to the fibrogenic process, with the increased expression of c-Src and Smad1.PDGF: Platelet-derived growth factor; PDGFR: Platelet-derived growth factor receptor; JAK: Janus kinase; STAT: signal transducer and activator of transcription; ERK: extracellular regulated protein kinases; PI3 K: phosphatidylinositol 3-kinase; Akt: protein kinase B; mTOR: the mammalian target of rapamycin; Shc: Src homology and Collagen; MAPK: mitogen-activated protein kinase; Grb2: growth factor receptor-bound protein 2; PLC-γ: phospholipase C-γ; PKC: protein kinase C.
Paper: Role of platelet-derived growth factor in type II diabetes mellitus and its complications. Sihong Shen, et al. Diab Vasc Dis Res. 2020 Jul-Aug;17(4):1479164120942119. PMC7510352, Figure 1
Pathway figure: Families of PDGF/PDGFR and the downstream signalling pathways
